Fatty acid oxidation in Homo sapiens
Subsystem of Cardiac mitochondrion model, a genome-scale metabolic model of Homo sapiens. It holds 4 reactions.
The model file names no subsystems; reactions are grouped by the subsystem or pathway that their identifiers have in BiGG, VMH, KEGG or MetaCyc, so a group may be only a fragment of its pathway.

1. Beta oxidation of long chain fatty acid
   CoA + FAD + H2O + NAD+ + Stearoyl-CoA (n-C18:0CoA) → Acetyl-CoA + FADH2 + H+ + NADH + Palmitoyl-CoA (n-C16:0CoA)  (mitochondrion)

2. Beta oxidation of long chain fatty acid
   7 CoA + 7 FAD + 7 H2O + 7 NAD+ + Palmitoyl-CoA (n-C16:0CoA) → 8 Acetyl-CoA + 7 FADH2 + 7 H+ + 7 NADH  (mitochondrion)

3. Beta oxidation of long chain fatty acid
   C20:4-CoA + 9 CoA + 5 FAD + 9 H2O + 9 NAD+ → 10 Acetyl-CoA + 5 FADH2 + 9 H+ + 9 NADH  (mitochondrion)

4. Beta oxidation of long chain fatty acid
   Cervonyl coenzyme A + 10 CoA + 4 FAD + 10 H2O + 10 NAD+ → 11 Acetyl-CoA + 4 FADH2 + 10 H+ + 10 NADH  (mitochondrion)